Text mining of the figure suggests these Homo sapiens genes: EIF2AK3, NFKB1, DDIT3, RCN1, ERN1

Caption: Schematic model. In RCN1 downregulated cells, IP3R1 activation disturbs ER calcium homeostasis under conditions of ER stress, thus inducing UPR signaling, such as the PERK–CHOP pathway, and contributing to subsequent apoptosis. In addition, NF-κB, a transcription factor of RCN1, is activated by IRE1 and PERK during ER stress and then elevates the mRNA level of RCN1, constituting a feedback loop. RCN1 interacts with L3 of IP3R1 in a calcium-dependent manner, thereby inhibiting its function and ER calcium release. Therefore, RCN1 suppresses ER stress-induced apoptosis via calcium homeostasis and PERK–CHOP signaling.
Paper: RCN1 suppresses ER stress-induced apoptosis via calcium homeostasis and PERK–CHOP signaling. S Xu, et al. Oncogenesis. 2017 Mar;6(3):e304. PMC5533947, F7
Pathway figure: Schematic model
